An enzyme

Reaction:
- D-glutamine + H2O = D-glutamate + NH3

Reactions in KEGG:
- Amide + H2O <=> Carboxylate + Ammonia (R06134)
- D-Glutamine + H2O <=> D-Glutamate + Ammonia (R01579)

Substrates:
- D-glutamine; H2O

Products:
- D-glutamate; NH3

Pathways:
- D-Amino acid metabolism (map00470)
- Metabolic pathways (map01100)

This enzyme is D-glutaminase.
EC 3.5.1.35
Class: Hydrolases > Acting on carbon-nitrogen bonds, other than peptide bonds > In linear amides
Systematic name: D-glutamine amidohydrolase

History:
- EC 3.5.1.35 created 1972

References:
- Domnas A and Catimo EC. The behavior of amidohydrolases and L-glutamate in synchronized populations of Blastocladiella emeronii. Phytochemistry 4:273-284 (1965)
